Reactions and enzymes of one metabolic pathway
- no enzyme assigned: xyloglucan = D-glucopyranose + D-xylopyranose + D-galactopyranose + L-fucopyranose
   note: This unbalanced reaction is used for a display in a Glycan Builder-based pathway.; natural substrates, polymer
   ids: MetaCyc RXN-14885
Gene names in square brackets are Swiss-Prot proteins with that EC number.

Pathway: xyloglucan degradation I (endoglucanase) (MetaCyc pathway; reactions matched in BKMS-react)